Ortholog: plant-specific transcription factor YABBY family protein
KEGG ortholog K25796
Symbol: YAB

[Functional classification]
KEGG Orthology (KO) > Brite Hierarchies > Protein families: genetic information processing > Transcription factors
Transcription factors > Eukaryotic type > Basic helix-loop-helix (bHLH) > Yabby

[Genes in model organisms]
Arabidopsis thaliana (thale cress): YAB2, INO, CRC, YAB5, AFO, YAB3
Oryza sativa japonica (Japanese rice): OsYAB7, DL, FIL2, OsYAB3, FIL1, OsYAB4, OsYAB5

[References]
Bowman JL and Smyth DR. CRABS CLAW, a gene that regulates carpel and nectary development in Arabidopsis, encodes a novel protein with zinc finger and helix-loop-helix domains. Development 126:2387-96 (1999) PMID:10225998
